Drug: Ispronicline (INN/USAN)
KEGG drug D08935

[Properties]
  Formula: C14H22N2O
  Exact mass: 234.1732
  Mol weight: 234.34

[Efficacy]
  Dementia therapeutic agent, Nicotinic acetylcholine receptor partial agonist

[Targets]
  CHRNA4/CHRNB2

[Pathways of the targets]
  Neuroactive ligand-receptor interaction (hsa04080)
  Cholinergic synapse (hsa04725)

[Class]
  Neuropsychiatric agent
  DG01571  Nicotinic cholinergic receptor partial agonist

[Classification]
  Drug groups > Neuropsychiatric agent > DG01571  Nicotinic cholinergic receptor partial agonist
  Target-based classification of drugs > Ion channels > Ligand-gated ion channels > Acetylcholine (nicotinic) > CHRNA4/CHRNB2

[Comment]
  Treatment of cognitive and memory disorders

[Cross-references]
  CAS: 252870-53-4
  PubChem: 96025618
  LigandBox: D08935
